Automatic matches of the figure's words to Homo sapiens gene names (unchecked): MIR145, MIR144, MIR143, ACTN1, SPTBN2
Automatic matches of the figure's words to Mus musculus gene names (unchecked): Mir144, Mir143, Actg2, Actn1, Sptbn2

Caption: The most enriched interaction network of the differentially expressed proteins in EC Diabetic compared to EC Non-Diabetic states. Red nodes indicate upregulated expression; green nodes indicate downregulated expression. The central nodes of the pathway related to signaling of the ERK1/2 and F Actin were found to be deregulated between the two states. Uncolored nodes are proposed by IPA and indicate potential targets that were functionally coordinated with the differentially expressed proteins. Solid lines indicate direct molecular interactions, and dashed lines represent indirect interactions.
Paper: Proteomic Analysis of Endometrial Cancer Tissues from Patients with Type 2 Diabetes Mellitus. Muhammad Mujammami, et al. Life (Basel). 2022 Apr;12(4):491. PMC9030544, F4
Pathway figure: Proteomic Analysis of Endometrial Cancer Tissues from Patients with Type 2 Diabetes Mellitus
